microRNA: ath-miR396b-5p
Species: Arabidopsis thaliana
Database: miRTarBase
Content: experimentally tested microRNA to target interactions; genes are those of the organism named

Weak evidence from Northern blot, qRT-PCR, PMID 19453503 (9):
GRF5 GRF2 GRF8 GRF4 GRF3 GRF6 GRF1 GRF9 GRF7
